Alpha-ribazole biosynthesis in Streptomyces coelicolor (strain ATCC BAA-471 / A3(2) / M145)

Class: Nucleoside biosynthesis

Sub-pathway: alpha-ribazole from 5,6-dimethylbenzimidazole
Step 1 of 2: Nicotinate-nucleotide--dimethylbenzimidazole phosphoribosyltransferase, gene cobT (SCO2175), UniProt Q9S2R1, EC 2.4.2.21
  5,6-dimethylbenzimidazole + nicotinate beta-D-ribonucleotide = alpha-ribazole 5'-phosphate + nicotinate + H(+) [RHEA:11196]
